Curated chemical-gene interactions, Comparative Toxicogenomics Database
Organism: Mus musculus

Effects on cell and tissue processes:
- [Doxorubicin affects fatty acid metabolic process] which results in decreased abundance of the compound, in Heart (PMID 36100043)

Compound: 2-hydroxyisovaleric acid (MeSH C035864)
